Organism: Homo sapiens
Category: Drug Action

Compounds and other labels in the diagram
Vecuronium

Pathway: Vecuronium Drug Metabolism Action Pathway (PW145385)